Increased Muscarinic Acetylcholine Receptors leads to Increased, blood potassium concentration
Key event relationship 3402, AOP-Wiki
Upstream event: Increased Muscarinic Acetylcholine Receptors
Downstream event: Increased, blood potassium concentration

Part of:
- Increased Muscarinic M2 Receptor leading to Arrhythmia (AOP 551)